CA8 (carbonic anhydrase VIII)
Signalling relations curated in SPIKE. Organism: Homo sapiens.

Interacts with: LRCH4 (IP) [PMID 16169070]